Pathway: L-lysine biosynthesis via DAP pathway
Organism: Cupriavidus taiwanensis (strain DSM 17343 / BCRC 17206 / CCUG 44338 / CIP 107171 / LMG 19424 / R1) (Ralstonia taiwanensis (strain LMG 19424))

Class: Amino-acid biosynthesis

Sub-pathway: (S)-tetrahydrodipicolinate from L-aspartate
Step 4 of 4: 4-hydroxy-tetrahydrodipicolinate reductase, gene dapB (RALTA_A2616), UniProt B3R6R4, EC 1.17.1.8
  (S)-2,3,4,5-tetrahydrodipicolinate + NAD(+) + H2O = (2S,4S)-4-hydroxy-2,3,4,5-tetrahydrodipicolinate + NADH + H(+) [RHEA:35323]
  (S)-2,3,4,5-tetrahydrodipicolinate + NADP(+) + H2O = (2S,4S)-4-hydroxy-2,3,4,5-tetrahydrodipicolinate + NADPH + H(+) [RHEA:35331]
  Location: Cytoplasm
  Function: Catalyzes the conversion of 4-hydroxy-tetrahydrodipicolinate (HTPA) to tetrahydrodipicolinate.
  Evidence for the pathway: by sequence model

Sub-pathway: LL-2,6-diaminopimelate from (S)-tetrahydrodipicolinate (succinylase route)
Step 1 of 3: 2,3,4,5-tetrahydropyridine-2,6-dicarboxylate N-succinyltransferase, gene dapD (RALTA_A1702), UniProt B3R2C8, EC 2.3.1.117
  (S)-2,3,4,5-tetrahydrodipicolinate + succinyl-CoA + H2O = (S)-2-succinylamino-6-oxoheptanedioate + CoA [RHEA:17325]
  Location: Cytoplasm
  Evidence for the pathway: by sequence model
Step 3 of 3: Succinyl-diaminopimelate desuccinylase, gene dapE (RALTA_A1705), UniProt B3R2D1, EC 3.5.1.18
  N-succinyl-(2S,6S)-2,6-diaminopimelate + H2O = (2S,6S)-2,6-diaminopimelate + succinate [RHEA:22608]
  Cofactors: Zn(2+), Co(2+)
  Function: Catalyzes the hydrolysis of N-succinyl-L,L-diaminopimelic acid (SDAP), forming succinate and LL-2,6-diaminopimelate (DAP), an intermediate involved in the bacterial biosynthesis of lysine and meso-diaminopimelic acid, an essential component of bacterial cell walls.
  Evidence for the pathway: by sequence model

Sub-pathway: DL-2,6-diaminopimelate from LL-2,6-diaminopimelate
Step 1 of 1: Diaminopimelate epimerase, gene dapF (RALTA_A0171), UniProt B2AGE5, EC 5.1.1.7
  (2S,6S)-2,6-diaminopimelate = meso-2,6-diaminopimelate [RHEA:15393]
  Location: Cytoplasm
  Evidence for the pathway: by sequence model
